Glycerol degradation via glycerol kinase pathway in Xylella fastidiosa (strain M23)

Class: Polyol metabolism

Sub-pathway: sn-glycerol 3-phosphate from glycerol
Step 1 of 1: Glycerol kinase, gene glpK (XfasM23_1389), UniProt B2I618, EC 2.7.1.30
  glycerol + ATP = sn-glycerol 3-phosphate + ADP + H(+) [RHEA:21644]
  Regulation: Inhibited by fructose 1,6-bisphosphate (FBP).
  Function: Key enzyme in the regulation of glycerol uptake and metabolism. Catalyzes the phosphorylation of glycerol to yield sn-glycerol 3-phosphate.
  Evidence for the pathway: by sequence model
